# MRPL33
Organism: Homo sapiens
Identifier: O75394
Protein name: Large ribosomal subunit protein bL33m

Regulation collected from pathway and interaction resources:
1. AR (Androgen receptor) regulates transcription of MRPL33 [HTRIdb; PMID 20610535]

Intercellular roles and location: intracellular